Possible Homo sapiens genes, matched automatically to the figure's text: CTNNB1, ROR2, LRP5, LRP6, APC, RAC1, CDC42, RHO

Caption: Wnt signaling pathway. (A) Wnt canonical Wnt/β‐catenin signaling pathway. Wnts bind with its receptor Fzds and coreceptor Lrp5/6, inactivating the destruction complex and accumulating β‐catenin in the cytosol. β‐catenin then translocates into the nucleus and activates downstream signaling. (B) Wnt noncanonical Wnt/PCP signaling pathway. Wnts bind with its receptor Ror2 in a Vangl2‐dependent fashion and then activate the target genes. C. Wnt noncanonical Wnt/Ca2+ signaling pathway. Wnts bind with its receptor Fzds in a Ror2/RTKs‐dependent manner, recruiting the Dvl and promoting the release of Ca2+. Active kinase proteins, then associate with NFkB and NFAT factors and activate the target genes. [Color figure can be viewed at wileyonlinelibrary.com]
Paper: Wnt signaling in synaptogenesis of Alzheimer's disease. Cheng‐Ting Zhang, et al. Ibrain. 2023;9(3):a028035. PMC10527795, F1
Pathway figure: Wnt signaling pathway
